Sugar nucleotide biosynthetic pathways identified in the genome of P
Biosynthesis of GDP-fucose and Other Sugar Nucleotides in the Blood Stages of Plasmodium falciparum. Sílvia Sanz, et al. J Biol Chem. 2013 Jun 7;288(23):16506-16517. PMC3675586, FIGURE 1

Sugar nucleotide biosynthetic pathways identified in the genome of P. falciparum. The numbers refer to the enzymes and known or candidate genes described in . Predicted known fates of sugar nucleotide donors according to the glycoconjugates described in P. falciparum are in italic type (or marked with a question mark if the fate is unknown). Sugar nucleotides identified in this study are boxed. Dotted lines indicate confirmed salvage pathways, and sugars, taken up from the medium, are underlined. The discontinuous arrow (step 4) represents the glucosamine-phosphate N-acetyltransferase activity (EC 2.3.1.4) for which a candidate gene is not yet identified. HK, hexokinase; G6PI, glucose-6-phosphate isomerase; GFPT, glucosamine-fructose-6-phosphate aminotransferase; GNA, glucosamine-phosphate N-acetyltransferase; PAGM, phosphoacetylglucosamine mutase; UAP, UDP-N-acetylglucosamine pyrophosphorylase; MPI, mannose-1-phosphate isomerase; PMM, phosphomannomutase; MPG, mannose-1-phosphate guanyltransferase; GMD, GDP-mannose 4,6-dehydratase; FS, GDP-l-fucose synthase; PGM, phosphoglucomutase; UGP, UTP-glucose-1-phosphate uridylyltransferase; GALE, UDP-glucose 4-epimerase; GK, galactokinase. The suggested pathway for the biosynthesis of UDP-Gal through the activity of the UDP-sugar pyrophosphorylase enzyme is indicated with a gray discontinuous arrow (see “Discussion”).

Candidate Homo sapiens genes, from OCR of the figure and alias matching: MPI, MPG, GLC1P, GALE, GAL
